hsa-miR-27b-5p
Homo sapiens, miRTarBase

Content: experimentally tested microRNA to target interactions; genes are those of the organism named

Repressed targets with strong evidence (7):
- RAB14 (RAB14, member RAS oncogene family): Luciferase reporter assay, Western blot; PMID 26473412
- PXN (paxillin): Luciferase reporter assay, Western blot; PMID 26473412
- TAB2 (TGF-beta activated kinase 1 (MAP3K7) binding protein 2): Luciferase reporter assay, Western blotting, qRT-PCR, ELISA (site uccagccuuaauucgCUGUGAA); PMID 33174006
- CXCL1 (C-X-C motif chemokine ligand 1): HITS-CLIP, luciferasereporterassay, qrt-pcr; PMID 32782028
- CASC2 (cancer susceptibility 2): Luciferase reporter assay, Western blotting, qRT-PCR, ELISA (site guauuuuauuucuUGUGAA); PMID 33174006
- ADAM19 (ADAM metallopeptidase domain 19): Luciferase reporter assay, Western blot; PMID 26473412
- ARFGEF1 (ARF guanine nucleotide exchange factor 1): Luciferase reporter assay, Western blot; PMID 26473412

Weak evidence from CLASH, PMID 23622248 (2):
CDH2 ZNF264

Weak evidence from HITS-CLIP, PMID 19536157 (1):
- HOOK3 (hook microtubule tethering protein 3)

Weak evidence from HITS-CLIP, PMID 23313552 (3):
CD164, GFPT1, RAB22A

Weak evidence from HITS-CLIP, PMID 23824327 (7):
- FOXP1 (forkhead box P1)
- PCDHA4 (protocadherin alpha 4)
- SLC6A6 (solute carrier family 6 member 6)
- ADCYAP1R1 (ADCYAP receptor type I)
- CCT4 (chaperonin containing TCP1 subunit 4)
- TTF2 (transcription termination factor 2)
- PER2 (period circadian regulator 2)

Weak evidence from HITS-CLIP, PMID 27418678 (1):
RAB11FIP4

Weak evidence from PAR-CLIP, PMID 20371350 (4):
YWHAZ COX6A1P2 COX6A1 UFM1

Weak evidence from PAR-CLIP, PMID 21572407 (3):
- PTPRJ (protein tyrosine phosphatase receptor type J)
- SNAP47 (synaptosome associated protein 47)
- SNX10 (sorting nexin 10)

Weak evidence from PAR-CLIP, PMID 22012620 (7):
MED13, SAR1B, TRPS1, SV2B, PATE2, PHTF2, COL18A1

Weak evidence from PAR-CLIP, PMID 22100165 (14):
- AGGF1 (angiogenic factor with G-patch and FHA domains 1)
- CCDC9B (coiled-coil domain containing 9B)
- CD248 (CD248 molecule)
- ERP44 (endoplasmic reticulum protein 44)
- FBXO11 (F-box protein 11)
- FXYD2 (FXYD domain containing ion transport regulator 2)
- KIF27 (kinesin family member 27)
- PGK1 (phosphoglycerate kinase 1)
- POLI (DNA polymerase iota)
- PPP4R1L (protein phosphatase 4 regulatory subunit 1 like (pseudogene))
- PTGER3 (prostaglandin E receptor 3)
- SMC3 (structural maintenance of chromosomes 3)
- SMYD2 (SET and MYND domain containing 2)
- TRA2B (transformer 2 beta homolog)

Weak evidence from PAR-CLIP, PMID 22291592 (3):
TMEM245, ERAP2, PRR5L

Weak evidence from PAR-CLIP, PMID 23446348 (5):
COX20 DDX55 MTRNR2L6 SLC24A4 YY1

Weak evidence from PAR-CLIP, PMID 23592263 (4):
- RNF185 (ring finger protein 185)
- G3BP1 (G3BP stress granule assembly factor 1)
- TAOK1 (TAO kinase 1)
- CHML (CHM like Rab escort protein)

Weak evidence from PAR-CLIP, PMID 24398324 (1):
- H2BC5 (H2B clustered histone 5)

Weak evidence from PAR-CLIP, PMID 26701625 (2):
DCAF11 TRMT9B

Weak evidence from PAR-CLIP, PMID 27292025 (5):
- ASAP1 (ArfGAP with SH3 domain, ankyrin repeat and PH domain 1)
- ZNF124 (zinc finger protein 124)
- GABARAP (GABA type A receptor-associated protein)
- KPNA4 (karyopherin subunit alpha 4)
- FDXACB1 (ferredoxin-fold anticodon binding domain containing 1)
